Cercam (MGI:MGI:2139134)
GO-CAM causal activity model. Organism: Mus musculus.

Annotated activities:
- Cercam acts causally upstream of or within cell adhesion [sequence orthology: GO_REF:0000008]
Other statements:
- Cercam has no recorded location [no data found: GO_REF:0000015]